Sumoylation Pathway Is Required to Maintain the Basal Breast Cancer Subtype
Sumoylation Pathway Is Required to Maintain the Basal Breast Cancer Subtype. Maria V. Bogachek, et al. Cancer Cell. ;25(6):748-761. PMC4096794, F8

In scenario 1 with an intact SUMO pathway and active TFAP2C, breast cancer cells are maintained in the luminal phenotype. Transcriptional regulation of many luminal gene promoters are coordinately regulated by TFAP2C, ERα and FOXA1, as well as potentially other co-factors. As diagrammed in scenario 2, loss of TFAP2C in the presence of the SUMO pathway induces epithelialmesenchymal transition (EMT), characterized by repression of luminal genes and induction of basal-associated genes. As shown in scenario 3, inhibition of the SUMO pathway in the absence of TFAP2C activity, SUMO unconjugated TFAP2A induces mesenchymal-epithelial transition (MET), characterized by repression of basal-associated gene expression and induction of luminalassociated genes.

Text mining of the figure suggests these Homo sapiens genes: TFAP2C, TFAP2A, FOXA1
Text mining of the figure suggests these Mus musculus genes: Tfap2c, Tfap2a, Foxa1
